Organism: Zygosaccharomyces rouxii (Yeast) (Saccharomyces rouxii)

Sub-pathway: pyruvate from D-glyceraldehyde 3-phosphate
Step 1 of 5: Glyceraldehyde-3-phosphate dehydrogenase, UniProt P08439, EC 1.2.1.12
  D-glyceraldehyde 3-phosphate + phosphate + NAD(+) = (2R)-3-phospho-glyceroyl phosphate + NADH + H(+) [RHEA:10300]
  Location: Cytoplasm

Pathway: glycolysis (carbohydrate degradation) in Zygosaccharomyces rouxii (Yeast) (Saccharomyces rouxii).
